# Nfa3720 - Nocardiaceae

Organism: Nocardiaceae
Source: RegPrecise 3
Regulator type: Transcription factor
Genomes: Rhodococcus erythropolis PR4 (3 genes); Nocardia farcinica IFM 10152 (3 genes); Rhodococcus opacus B4 (3 genes)
Most common sites: TATGGTTCATTACATGAGCAATGAACCAGT, TATGGTTCATTACATGAGTAATGAACCACT, TATGGTTCATTACATGAGTAATGAACCGAT

Regulated gene orthologs, most conserved first:
- Nfa3720 (Transcriptional regulator, GntR family): 3 of 3 genomes (RER_12520, nfa3720, ROP_66420)
- lp_2743 (ABC-type multidrug transport system, ATPase component): 3 of 3 genomes (RER_12510, nfa3730, ROP_66410)
- lp_2744 (ABC-type multidrug transport system, permease component): 3 of 3 genomes (RER_12500, nfa3740, ROP_66400)

Biological process: Multidrug resistance; Multidrug efflux
Regulator family: GntR/Others
